# 2-dehydro-3-deoxy-L-pentonate glycolaldehyde-lyase (pyruvate-forming)
KEGG reaction R01784

[Equation]
2-Dehydro-3-deoxy-L-arabinonate <=> Pyruvate + Glycolaldehyde

[Compounds]
  Pyruvate (C00022, C3H4O3)
  Glycolaldehyde (C00266, C2H4O2)
  2-Dehydro-3-deoxy-L-arabinonate (C00684, C5H8O5)

[Substrate-product pairs]
  Pyruvate / 2-Dehydro-3-deoxy-L-arabinonate (RC00307)
  Glycolaldehyde / 2-Dehydro-3-deoxy-L-arabinonate (RC00572)

[Pathways]
  Ascorbate and aldarate metabolism (map00053)

[Enzymes]
  2-dehydro-3-deoxy-L-pentonate aldolase (EC 4.1.2.18)

[Cross-references]
  RHEA: 18548
